Organisms with evidence: Solanum habrochaites, Solanum lycopersicum
Source: PlantCyc 17.0

Steps (part 1 of 2):
1. S-adenosyl-L-methionine + quercetin => H+ + S-adenosyl-L-homocysteine + 3-O-methylquercetin (EC 2.1.1.76)
   enzyme: quercetin 3-O-methyltransferase [Chrysosplenium americanum], gene not recorded; evidence: PMID 3994393, 3994394. Note: The semi-aquatic herb Chrysosplenium americanum (Saxifragaceae) was used to partially purify and characterize the quercetin 3-O-methyltransferase which catalyzes the first step in the production of polymethylated quercetin glucosides found in this plant. The methyltransferase was shown to exclusively methylate the 3-O-position of ring C of quercetin in a position-specific manner to yield 3-O-methylquercetin. Only rhamnetin which has a 3',4'-hydroxylation pattern (B-ring) with quercetin in common was also methylated at a low rate (30% relative activity) whereas any other flavonol substrates (aglycones or partially methylated) were not accepted at all. Kinetic studies revealed the mechanism by which the enzyme operated as a sequential ordered reaction mechanism with S-adenosyl-L-methionine and S-adenosyl-L-homocysteine as leading reaction partners. The high sensitivity towards S-adenosyl-L-homocysteine as inhibitor of the quercetin 3-O-methyltransferase was interpreted as indication that the early OMT's involved in the pathway may exert regulatory control over the overall polymethylated quercetin glucoside biosynthesis rate.
   enzyme: quercetin 3-O-methyltransferase [Solanum habrochaites], encoded by MOMT3; evidence: PMID 22711283. Note: The genome sequence of Solanum lycopersicum was used to identify a homolog of MOMT1 previously identified and characterized from Solanum habrochaites. The homolog of Solanum lycopersicum, designed as MOMT3 was located on chromosome 6 and had a sequence identity with MOMT1 from Solanum habrochaites of 87%. The sequence of MOMT3 from Solanum lycopersicum in turn was used to identify a homolog in Solanum habrochaites which was designated as MOMT3 and had a sequence similarity of 95% to MOMT3 of Solanum lycopersicum. The cDNA encoding the methyltransferase MOMT3 was expressed in Escherichia coli and shown to methylate myricetin and derivatives thereof with high position-specificity at position 3. Consequently, the first committed step in the polymethylated myricetin biosynthesis (tomato), i.e. the formation of 3-O-methylmyricetin was carried out by MOMT3. With comparable high efficiency 3,3'-dimethylmyricetin was catalyzed from their immediate precursor laricitrin. With low efficiency 3,3',5'-trimethylmyricetin was formed utilizing syringetin. Quercetin and derivatives could also be used and methylated in the 3-position of the A-ring. MOMT3 methylated quercetin with the highest efficiency yielding 3-O-methylquercetin and used the substrate rhamnetin with comparable high efficiency to form 3,7-dimethylquercetin. With only half the turnover efficiency isorhamnetin was methylated to yield3,3'-dimethylquercetin. Kaempferol was a comparatively poor substrate for MOMT3 of Solanum habrochaites to form 3-O-methylkaempferol with only 53% relative activity in comparison to the other non-methylated flavonols myricetin and quercetin. Even with a lower methylation capability kaempferide was used yielding 3,4'-dimethylkaempferol. According to this methylation pattern MOMT3 was classified as 3-methyltransferase. The flavonol 3-methyltransferase was active without Mg2+ or Mn2+. MOMT3 was only found in trichomes of Solanum habrochaites and showed a 4.5 fold higher expression level in secreting glands (type 1/4 glands) than in storage glands (type 6 glands).
   enzyme: quercetin 3-O-methyltransferase [Solanum lycopersicum], encoded by MOMT3; evidence: PMID 22711283. Note: The genome sequence of Solanum lycopersicum was used to identify a homolog of MOMT1 previously identified and characterized from Solanum habrochaites. The homolog of Solanum lycopersicum, designed as MOMT3 was located on chromosome 6 and had a sequence identity with MOMT1 from Solanum habrochaites of 87%. The cDNA encoding the methyltransferase MOMT3 was expressed in Escherichia coli and shown to methylate myricetin and derivatives thereof with high position-specificity at position 3. Consequently, the first committed step in the polymethylated myricetin biosynthesis (tomato), i.e. the formation of 3-O-methylmyricetin was carried out by MOMT3. With comparable high efficiency 3,3'-dimethylmyricetin and 3,3',5'-trimethylmyricetin was catalyzed from their immediate precursors laricitrin and syringetin, respectively. The formation of 3,3',4',5'-tetramethylmyricetin from 3',4',5'-trimethylmyricetin was also catalyzed though with lower turnover efficiency. Quercetin and derivatives could also be used and methylated in the 3-position of the A-ring. MOMT3 methylated quercetin yielding 3-O-methylquercetin and used the substrates isorhamnetin and rhamnetin with comparable high efficiency to form 3,3'-dimethylquercetin and 3,7-dimethylquercetin. Kaempferol was utilized to form 3-O-methylkaempferol with the same catalyztic efficiency as the other non-methylated flavonols myricetin and quercetin. In addition, MOMT3 methylated the 3-position of kaempferide yielding 3,4'-dimethylkaempferol.
   enzyme: quercetin 3-O-methyl transferase [Arabidopsis thaliana], encoded by OMT1 (AT5G54160); evidence: PMID 10700397, 12777055. Note: This enzyme has been shown to act as a 3'-O-methyltransferase on a variety of substrates, based both on in vitro assays and mutant phenotypes. The substrates characterized to date are quercetin [PMID 10700397, 12777055], myricetin, and caffeic acid, 5-OH-ferulic acid, 5-OH-coniferaldehyde, and 5-OH-coniferyl alcohol. Another papers identifies the enzyme as a flavonol 3'-methyltransferase.
   enzyme: Quercetin 3'-O-methyltransferase [Oryza sativa], encoded by LOC_Os08g06100; evidence: PMID 16412485. Note: Plant O-methyltransferases are known to be involved in methylation of plant secondary metabolites, especially phenylpropanoid and flavonoid compounds. An OMT, ROMT-9, was cloned and characterized from rice using a reverse transcriptase polymerase chain reaction (RT-PCR). ROMT-9 was expressed in Escherichia coli and its recombinant protein was purified using affinity chromatography. It was then tested for its ability to transfer the methyl group of S-adenosyl-L-methionine to the flavonoid substrates, eriodictyol, luteolin, quercetin, and taxifolin, all of which have a 3'-hydroxyl functional group. The reaction products were analyzed using TLC, HPLC, HPLC/MS, and NMR spectroscopy. The NMR analysis showed that ROMT-9 transferred the methyl group specifically to the 3-hydroxyl group of quercetin, resulting in the formation of its methoxy derivative. Furthermore, ROMT-9 converted flavonoids containing the 3-hydroxy functional group such as eriodictyol, luteolin, quercetin and taxifolin into the corresponding methoxy derivatives, suggesting that ROMT-9 is an OMT with strict specificity for the 3-hydroxy group of flavonoids.
2. S-adenosyl-L-methionine + 3-O-methylquercetin => S-adenosyl-L-homocysteine + 3,7-dimethylquercetin (EC 2.1.1.82)
   enzyme: 3-methylquercetin 7-O-methyltransferase [Solanum habrochaites], encoded by MOMT2; evidence: PMID 21343428. Note: Utilizing a bioinformatics approach by screening a trichome EST library from secreting and storage glands of Solanum habrochaites a flavonol 7/4'-methyltransferase (MOMT2) was identified and biochemically characterized. The cDNA encoding the flavonol 7/4'-methyltransferase was expressed in Escherichia coli, purified to near homogeneity and its catalytic data obtained in assays with a collection of non-methylated and partially methylated flavonols. MOMT2 was able to methylate the 7-position of myricetin to form 7-O-methylmyricetin The utilization of 3-O-methylmyricetin to yield the important intermediate 3,7-dimethylmyricetin could not be tested as the compound was not available. However MOMT2 accepted 3-O-methylquercetin generating 3,7-dimethylquercetin which indicates the catalytic capability to also catalyze the formation of 3,7-dimethylmyricetin. With less efficiency MOMT2 catalyzed the formation of 3',4'-dimethylmyricetin, 7,3',4',5'-tetramethylmyricetin and 7,3',5'-trimethylmyricetin when the corresponding precursors laricitrin, 3',4',5'-trimethylmyricetin and syringetin were used in the assays. In the quercetin series of potential substrates MOMT2 also catalyzed the 7-position of quercetin yielding rhamnetin. With comparable high efficiency the formation of 7,4'-dimethylquercetin from rhamnetin was carried out. With lower catalytic efficiency isorhamnetin was methylated at the 4'-position to yield 3',4'-dimethylquercetin. When kaempferol was used as substrate the 4'-position on the C-ring was methylated forming kaempferide which was then further methylated at the 7-position (A-ring) to form 7,4'-dimethylkaempferol. The overall lower in vitro turnover rates of MOMT2 compared to MOMT1 was discussed as an indication for a possible rate limiting function of OMT2 in the pathway. According to this methylation pattern MOMT2 was classified as 7/4'-methyltransferase. The flavonol 7/4'-methyltransferase was active without Mg2+ or Mn2+. MOMT2 was only found in trichomes of Solanum habrochaites and was 2 to 4 fold higher expressed in secreting glands (type 1/4 glands) than in storage glands (type 6 glands).
   enzyme: 3-methylquercetin 7-O-methyltransferase [Chrysosplenium americanum], gene not recorded; inhibited by N-ethylmaleimide, Cu2+, S-adenosyl-L-homocysteine (noncompetitive), Co2+, p-chloromercuribenzoate, Ca2+, 3,7-dimethylquercetin (noncompetitive), Zn2+; evidence: PMID 3994393, 3415239. Note: The partially purified O-methyltransferase from Chrysosplenium americanum was found to catalyze the O-methylation of 3-O-methylquercetin at the 7-position (A-ring). The enzyme exhibited strict position specificity for position 7 of 3-O-methylquercetin and did not accept non-methylated flavonols or other mono-, di-, or trimethylated flavonols. This strongly indicates that the 3-O-methylquercetin 7-O-methyltransferase catalyzes the second step in the sequential (poly)methylation of quercetin in Chrysosplenium americanum. The kinetic data obtained with a 700fold purified enzyme fits an ordered bi bi reaction mechanism with S-adenosyl-L-methionine and S-adenosyl-L-homocysteine as the leading reaction partners. In contrast to the 6-O-, and 4'-O-methyltransferase the 7-O-methyltransferase is not inhibited by its own substrate.
3. S-adenosyl-L-methionine + quercetin => rhamnetin + S-adenosyl-L-homocysteine (EC 2.1.1)
   enzyme: quercetin 7-O-methyltransferase [Solanum habrochaites], encoded by MOMT2; evidence: PMID 21343428. Note: Utilizing a bioinformatics approach by screening a trichome EST library from secreting and storage glands of Solanum habrochaites a flavonol 7/4'-methyltransferase (MOMT2) was identified and biochemically characterized. The cDNA encoding the flavonol 7/4'-methyltransferase was expressed in Escherichia coli, purified to near homogeneity and its catalytic data obtained in assays with a collection of non-methylated and partially methylated flavonols. MOMT2 was able to methylate the 7-position of myricetin to form 7-O-methylmyricetin The utilization of 3-O-methylmyricetin to yield the important intermediate 3,7-dimethylmyricetin could not be tested as the compound was not available. However MOMT2 accepted 3-O-methylquercetin generating 3,7-dimethylquercetin which indicates the catalytic capability to also catalyze the formation of 3,7-dimethylmyricetin. With less efficiency MOMT2 catalyzed the formation of 3',4'-dimethylmyricetin, 7,3',4',5'-tetramethylmyricetin and 7,3',5'-trimethylmyricetin when the corresponding precursors laricitrin, 3',4',5'-trimethylmyricetin and syringetin were used in the assays. In the quercetin series of potential substrates MOMT2 also catalyzed the 7-position of quercetin yielding rhamnetin. With comparable high efficiency the formation of 7,4'-dimethylquercetin from rhamnetin was carried out. With lower catalytic efficiency isorhamnetin was methylated at the 4'-position to yield 3',4'-dimethylquercetin. When kaempferol was used as substrate the 4'-position on the C-ring was methylated forming kaempferide which was then further methylated at the 7-position (A-ring) to form 7,4'-dimethylkaempferol. The overall lower in vitro turnover rates of MOMT2 compared to MOMT1 was discussed as an indication for a possible rate limiting function of OMT2 in the pathway. According to this methylation pattern MOMT2 was classified as 7/4'-methyltransferase. The flavonol 7/4'-methyltransferase was active without Mg2+ or Mn2+. MOMT2 was only found in trichomes of Solanum habrochaites and was 2 to 4 fold higher expressed in secreting glands (type 1/4 glands) than in storage glands (type 6 glands).
   enzyme: quercetin 7-O-methyltransferase [Rudbeckia hirta], gene not recorded (protein flavonol 7-O-methyltransferase); evidence: PMID 19477473. Note: The activity of a O-methyltransferase that specifically methylated the 7-position (A-ring) of quercetin to form rhamnetin and quercetagetin yielding eupatolitin as a minor product was detected in crude extracts obtained from petals of Rudbeckia hirta. Whether or not the latter is carried out by two or one O-methyltransferases remains to be shown. The 7-O-methyltransferase activity in the crude extract was detected when 14C-labeled S-adenosyl-L-methionine was fed to resolve the radiolabeled products. The highest activity of the O-methyltransferase was measured in the latest anthesis stage with activities twice as high in the base as in the apical part of the petals.
4. S-adenosyl-L-methionine + rhamnetin => 3,7-dimethylquercetin + S-adenosyl-L-homocysteine + H+ (EC 2.1.1)
   enzyme: rhamnetin 3-O-methyltransferase [Solanum habrochaites], encoded by MOMT3; evidence: PMID 22711283. Note: The genome sequence of Solanum lycopersicum was used to identify a homolog of MOMT1 previously identified and characterized from Solanum habrochaites. The homolog of Solanum lycopersicum, designed as MOMT3 was located on chromosome 6 and had a sequence identity with MOMT1 from Solanum habrochaites of 87%. The sequence of MOMT3 from Solanum lycopersicum in turn was used to identify a homolog in Solanum habrochaites which was designated as MOMT3 and had a sequence similarity of 95% to MOMT3 of Solanum lycopersicum. The cDNA encoding the methyltransferase MOMT3 was expressed in Escherichia coli and shown to methylate myricetin and derivatives thereof with high position-specificity at position 3. Consequently, the first committed step in the polymethylated myricetin biosynthesis (tomato), i.e. the formation of 3-O-methylmyricetin was carried out by MOMT3. With comparable high efficiency 3,3'-dimethylmyricetin was catalyzed from their immediate precursor laricitrin. With low efficiency 3,3',5'-trimethylmyricetin was formed utilizing syringetin. Quercetin and derivatives could also be used and methylated in the 3-position of the A-ring. MOMT3 methylated quercetin with the highest efficiency yielding 3-O-methylquercetin and used the substrate rhamnetin with comparable high efficiency to form 3,7-dimethylquercetin. With only half the turnover efficiency isorhamnetin was methylated to yield3,3'-dimethylquercetin. Kaempferol was a comparatively poor substrate for MOMT3 of Solanum habrochaites to form 3-O-methylkaempferol with only 53% relative activity in comparison to the other non-methylated flavonols myricetin and quercetin. Even with a lower methylation capability kaempferide was used yielding 3,4'-dimethylkaempferol. According to this methylation pattern MOMT3 was classified as 3-methyltransferase. The flavonol 3-methyltransferase was active without Mg2+ or Mn2+. MOMT3 was only found in trichomes of Solanum habrochaites and showed a 4.5 fold higher expression level in secreting glands (type 1/4 glands) than in storage glands (type 6 glands).
   enzyme: rhamnetin 3-O-methyltransferase [Solanum lycopersicum], encoded by MOMT3; evidence: PMID 22711283. Note: The genome sequence of Solanum lycopersicum was used to identify a homolog of MOMT1 previously identified and characterized from Solanum habrochaites. The homolog of Solanum lycopersicum, designed as MOMT3 was located on chromosome 6 and had a sequence identity with MOMT1 from Solanum habrochaites of 87%. The cDNA encoding the methyltransferase MOMT3 was expressed in Escherichia coli and shown to methylate myricetin and derivatives thereof with high position-specificity at position 3. Consequently, the first committed step in the polymethylated myricetin biosynthesis (tomato), i.e. the formation of 3-O-methylmyricetin was carried out by MOMT3. With comparable high efficiency 3,3'-dimethylmyricetin and 3,3',5'-trimethylmyricetin was catalyzed from their immediate precursors laricitrin and syringetin, respectively. The formation of 3,3',4',5'-tetramethylmyricetin from 3',4',5'-trimethylmyricetin was also catalyzed though with lower turnover efficiency. Quercetin and derivatives could also be used and methylated in the 3-position of the A-ring. MOMT3 methylated quercetin yielding 3-O-methylquercetin and used the substrates isorhamnetin and rhamnetin with comparable high efficiency to form 3,3'-dimethylquercetin and 3,7-dimethylquercetin. Kaempferol was utilized to form 3-O-methylkaempferol with the same catalyztic efficiency as the other non-methylated flavonols myricetin and quercetin. In addition, MOMT3 methylated the 3-position of kaempferide yielding 3,4'-dimethylkaempferol.
5. S-adenosyl-L-methionine + rhamnetin => 7,4'-dimethylquercetin + S-adenosyl-L-homocysteine + H+ (EC 2.1.1)
   enzyme: rhamnetin 4'-O-methyltransferase [Solanum habrochaites], encoded by MOMT2; evidence: PMID 21343428. Note: Utilizing a bioinformatics approach by screening a trichome EST library from secreting and storage glands of Solanum habrochaites a flavonol 7/4'-methyltransferase (MOMT2) was identified and biochemically characterized. The cDNA encoding the flavonol 7/4'-methyltransferase was expressed in Escherichia coli, purified to near homogeneity and its catalytic data obtained in assays with a collection of non-methylated and partially methylated flavonols. MOMT2 was able to methylate the 7-position of myricetin to form 7-O-methylmyricetin The utilization of 3-O-methylmyricetin to yield the important intermediate 3,7-dimethylmyricetin could not be tested as the compound was not available. However MOMT2 accepted 3-O-methylquercetin generating 3,7-dimethylquercetin which indicates the catalytic capability to also catalyze the formation of 3,7-dimethylmyricetin. With less efficiency MOMT2 catalyzed the formation of 3',4'-dimethylmyricetin, 7,3',4',5'-tetramethylmyricetin and 7,3',5'-trimethylmyricetin when the corresponding precursors laricitrin, 3',4',5'-trimethylmyricetin and syringetin were used in the assays. In the quercetin series of potential substrates MOMT2 also catalyzed the 7-position of quercetin yielding rhamnetin. With comparable high efficiency the formation of 7,4'-dimethylquercetin from rhamnetin was carried out. With lower catalytic efficiency isorhamnetin was methylated at the 4'-position to yield 3',4'-dimethylquercetin. When kaempferol was used as substrate the 4'-position on the C-ring was methylated forming kaempferide which was then further methylated at the 7-position (A-ring) to form 7,4'-dimethylkaempferol. The overall lower in vitro turnover rates of MOMT2 compared to MOMT1 was discussed as an indication for a possible rate limiting function of OMT2 in the pathway. According to this methylation pattern MOMT2 was classified as 7/4'-methyltransferase. The flavonol 7/4'-methyltransferase was active without Mg2+ or Mn2+. MOMT2 was only found in trichomes of Solanum habrochaites and was 2 to 4 fold higher expressed in secreting glands (type 1/4 glands) than in storage glands (type 6 glands).
   follows step 3
6. S-adenosyl-L-methionine + rhamnetin => 7,3'-dimethylquercetin + S-adenosyl-L-homocysteine + H+ (EC 2.1.1)
   enzyme: rhamnetin 3'-O-methyltransferase [Solanum habrochaites], encoded by MOMT1; evidence: PMID 21343428. Note: Utilizing a bioinformatics approach by screening a trichome EST library from secreting and storage glands of Solanum habrochaites a flavonol 3'/5'-methyltransferase (MOMT1) was identified and biochemically characterized. The cDNA encoding the flavonol 3'/5'-methyltransferase was expressed in Escherichia coli, purified to near homogeneity and its catalytic data obtained in assays with a collection of non-methylated and partially methylated flavonols. MOMT1 was able to methylate the 3'-position of myricetin to form laricitrin and further methylate the 5'-position of laricitrin yielding syringetin. In addition MOMT1 from Solanum habrochaites catalyzed the 3'-position of quercetin forming isorhamnetin, 3-O-methylquercetin to generate 3,3'-dimethylquercetin and rhamnetin yielding 7,3'-dimethylquercetin. However, MOMT1 did not methylate kaempferol or derivatives thereof confirming the classification as 3'/5'-methyltransferase. The flavonol 3'/5'-methyltransferase was active without Mg2+ or Mn2+. MOMT1 was only found in trichomes of Solanum habrochaites and was 3 to 12 fold higher expressed in secreting glands (type 1/4 glands) than in storage glands (type 6 glands).
   follows step 3

This is the pathway polymethylated quercetin biosynthesis (part 1 of 2)

Identifier: PWY-7161
Pathway class: Flavone Biosynthesis
Linked pathways: quercetin -> flavonol biosynthesis
Expected taxonomic range: Gunneridae
References: PMID 16896233, 21343428, 22711283

Summary:
Polymethylated quercetins have not been detected in secretory glands (1/4 type) and storage glands (type 6) of tomato which are the host organs that contain a series of methylated myricetins (see polymethylated myricetin biosynthesis (tomato)). However, quercetin and derivatives thereof are common plant secondary metabolites and have been found in other parts of the tomato plant as well [PMID 16896233] [PMID 21343428]. This pathway displays the catalytic breadth by which three myricetin ortho-methyltransferases (MOMT's) isolated and characterized from Solanum habrochaites and Solanum lycopersicum [PMID 21343428] [PMID 22711283] utilize other substrates, i.e. quercetin catalyzing the formation of polymethylated quercetins. The three identified MOMT's were cloned and expressed in Escherichia coli to determine their molecular function. MOMT1 assigned as 3'/5'-methyltransferase catalyzed the formation of isorhamnetin (51% relative activity), 3,3'-dimethylquercetin (61%) and 7,3'-dimethylquercetin (70%). The second methyltransferase, designated as 7/4'-methyltransferase (MOMT2) either methylated the 7-position (rhamnetin - high relative activity) and (3,7-dimethylquercetin - lower activity) or the 4'-position (B-ring) (3',4'-dimethylquercetin - lower activity) and (7,4'-dimethylquercetin - highest activity) [PMID 21343428]. MOMT3 characterized from both Solanum habrochaites and Solanum lycopersicum was dubbed as 3-methyltransferase responsible for the first committed step in the pathway. MOMT3 catalyzed the formation of 3-O-methylquercetin, and 3,7-dimethylquercetin with high efficiency and 3,3'-dimethylquercetin with somewhat lower efficiency [PMID 22711283].
